Trans-4-coumarate biosynthesis in Cicer arietinum (Chickpea) (Garbanzo)

Class: Phenylpropanoid metabolism

Sub-pathway: trans-4-coumarate from trans-cinnamate
Step 1 of 1: Trans-cinnamate 4-monooxygenase, gene CYP73A19, UniProt O81928, EC 1.14.14.91
  (E)-cinnamate + reduced [NADPH--hemoprotein reductase] + O2 = (E)-4-coumarate + oxidized [NADPH--hemoprotein reductase] + H2O + H(+) [RHEA:10608]
  Cofactors: heme
  Location: Membrane; Single-pass membrane protein
  Evidence for the pathway: curator inference
